Reaction: IFNRJ2_activated (MNXM162758) = IFNRJ2 (MNXM163822)
Not balanced or not checked.
Compounds:
- IFNRJ2_activated (MNXM162758; sabiorkM:26542)
- IFNRJ2 (MNXM163822; sabiorkM:26515)

The same reaction in each source database:
- SABIO-RK: IFNRJ2 = IFNRJ2_activated

Names: non-specific protein-tyrosine kinase
EC numbers: 2.7.10.2 (non-specific protein-tyrosine kinase)
Source identifiers: SABIO-RK 11405
MetaNetX MNXR130483
